yupingfeng
Homo sapiens, Comparative Toxicogenomics Database, MeSH C532967

Interactions in context:
- yupingfeng inhibits the reaction [Bleomycin results in increased expression of ACTA2 mRNA] (PMID 37898439)
- yupingfeng inhibits the reaction [Bleomycin results in increased expression of ACTA2 protein] (PMID 37898439)
- yupingfeng inhibits the reaction [Bleomycin results in decreased expression of CAV1 mRNA] (PMID 37898439)
- yupingfeng inhibits the reaction [Bleomycin results in decreased expression of CAV1 protein] (PMID 37898439)
- yupingfeng inhibits the reaction [Bleomycin results in increased secretion of IL10 protein] (PMID 37898439)
- yupingfeng inhibits the reaction [Bleomycin results in increased secretion of IL1B protein] (PMID 37898439)
- yupingfeng inhibits the reaction [Bleomycin results in increased secretion of IL4 protein] (PMID 37898439)
- yupingfeng inhibits the reaction [Bleomycin results in increased secretion of NOS2 protein] (PMID 37898439)
- yupingfeng inhibits the reaction [Bleomycin results in increased expression of SMAD2 mRNA] (PMID 37898439)
- yupingfeng inhibits the reaction [Bleomycin results in increased phosphorylation of SMAD2 protein] (PMID 37898439)
- yupingfeng inhibits the reaction [Bleomycin results in increased expression of TGFB1 mRNA] (PMID 37898439)
- yupingfeng inhibits the reaction [Bleomycin results in increased expression of TGFB1 protein] (PMID 37898439)
- yupingfeng inhibits the reaction [Bleomycin results in increased expression of TNF mRNA] (PMID 37898439)
